MNXR198298: 5,6,7,8-tetrahydropteridine:NADP+ oxidoreductase

Reaction: 6,7-dihydropteridine + H(+) + NADPH = 5,6,7,8-tetrahydropteridine + NADP(+)
Mass and charge balanced.
Compounds:
- 6,7-dihydropteridine (MNXM1371505; chebi:30156), C6H6N4, charge 0, SMILES C1=NC=NC2=NCCN=C12
- H(+) (MNXM1; mnx:PROTON), H, charge 1, SMILES [H+]
- NADPH (MNXM738702; chebi:57783), C21H26N7O17P3, charge -4, SMILES NC(=O)C1=CN([C@@H]2O[C@H](COP(=O)([O-])OP(=O)([O-])OC[C@H]3O[C@@H](N4C=NC5=C4N=CN=C5N)[C@H](OP(=O)([O-])[O-])[C@@H]3O)[C@@H](O)[C@H]2O)C=CC1
- 5,6,7,8-tetrahydropteridine (MNXM1371545; chebi:28889), C6H8N4, charge 0, SMILES C1=NC=C2NCCNC2=N1
- NADP(+) (MNXM5; chebi:58349), C21H25N7O17P3, charge -3, SMILES NC(=O)C1=CC=C[N+]([C@@H]2O[C@H](COP(=O)([O-])OP(=O)([O-])OC[C@H]3O[C@@H](N4C=NC5=C4N=CN=C5N)[C@H](OP(=O)([O-])[O-])[C@@H]3O)[C@@H](O)[C@H]2O)=C1
EC numbers: 1.5.1.34 (6,7-dihydropteridine reductase)

The same reaction in each source database:
- KEGG R07355 (5,6,7,8-tetrahydropteridine:NADP+ oxidoreductase): Tetrahydropteridine + NADP+ <=> Dihydropteridine + NADPH + H+
- Rhea 17865: 5,6,7,8-tetrahydropteridine + NADP(+) = 6,7-dihydropteridine + NADPH + H(+)
